Organism: Syntrophomonas wolfei subsp. wolfei (strain DSM 2245B / Goettingen)

Member: Bifunctional protein GlmU, gene glmU (Swol_0067), UniProt Q0B0S9, EC 2.7.7.23, 2.3.1.157
  alpha-D-glucosamine 1-phosphate + acetyl-CoA = N-acetyl-alpha-D-glucosamine 1-phosphate + CoA + H(+) [RHEA:13725]
  N-acetyl-alpha-D-glucosamine 1-phosphate + UTP + H(+) = UDP-N-acetyl-alpha-D-glucosamine + diphosphate [RHEA:13509]
  Cofactors: Mg(2+)
  Location: Cytoplasm
  Evidence for the pathway: by sequence model

Pathway: LPS lipid A biosynthesis (bacterial outer membrane biogenesis) in Syntrophomonas wolfei subsp. wolfei (strain DSM 2245B / Goettingen).
